NACA2
Organism: Homo sapiens
Identifier: Q9H009
Protein name: Nascent polypeptide-associated complex subunit alpha-2

Regulation collected from pathway and interaction resources:
1. Signalling regulators without a cited paper, each activates NACA2: PRKACA [KEGG]

Intercellular roles and location: intracellular